Immunoglobulin superfamily, DCC
Organism: Homo sapiens
Source: UniProt family, family

Members (5):
DCC, IGDCC3, IGDCC4, NEO1, PRTG